Reaction: Thiamine diphosphate + 2-Oxoglutarate <-> CO2 + Succinate semialdehyde-thiamin diphosphate anion (SABIO-RK)